A KEGG ortholog group

## Functional classification
* KEGG Orthology (KO) > Not Included in Pathway or Brite > Unclassified: metabolism > Enzymes with EC numbers
* Enzymes > 4. Lyases > 4.2  Carbon-oxygen lyases > 4.2.99  Other carbon-oxygen lyases > 4.2.99.22  this ortholog

Name of this ortholog: tuliposide A-converting enzyme
KEGG ortholog K20506
Symbol: TCEA
EC: 4.2.99.22

## References
* Nomura T et al. A novel lactone-forming carboxylesterase: molecular identification of a tuliposide A-converting enzyme in tulip. Plant Physiol 159:565-78 (2012) doi:10.1104/pp.112.195388
